Type: protein
Organism: Homo sapiens

Curated causal relations that act on it:
1. PLK1 (Serine/threonine-protein kinase PLK1) up-regulates [this protein] by phosphorylation at Ser436 (PTAALNEsLVECPKC).
  Evidence (PMID 16198290; Homo sapiens): Upon mitotic entry, centrosome dissociation of [this protein] is triggered by erk2/cdk1-dependent phosphorylation at s425 and s428. s425/428 phosphorylation is required for interaction with plk1, enabling phosphorylation of [this protein] at s436...enabling it to relocate to the midbody to function in mitotic exit and cytokinesis.
2. CDK1 (Cyclin-dependent kinase 1) down-regulates [this protein] by phosphorylation at Ser425 (NREKVAAsPKSPTAA), Ser428 (KVAASPKsPTAALNE).
  Evidence (PMID 16198290; Homo sapiens): Upon mitotic entry, centrosome dissociation of [this protein] is triggered by erk2/cdk1-dependent phosphorylation at s425 and s428. S425/428 phosphorylation is required for interaction with plk1, enabling phosphorylation of [this protein] at s436. enabling it to relocate to the midbody to function in mitotic exit and cytokinesis.
3. MAPK1 (Mitogen-activated protein kinase 1) down-regulates [this protein] by phosphorylation at Ser425 (NREKVAAsPKSPTAA), Ser428 (KVAASPKsPTAALNE).
  Evidence (PMID 16198290; Homo sapiens): Upon mitotic entry, centrosome dissociation of [this protein] is triggered by erk2/cdk1-dependent phosphorylation at s425 and s428. S425/428 phosphorylation is required for interaction with plk1, enabling phosphorylation of [this protein] at s436. enabling it to relocate to the midbody to function in mitotic exit and cytokinesis.

Regulated entity: CEP55
Identifier: Q53EZ4
Protein name: Centrosomal protein of 55 kDa